AVT5 (SGD:S000000185)
GO-CAM causal activity model. Organism: Saccharomyces cerevisiae S288C.

Annotated activities:
- AVT5 acts in transmembrane transport [sequence similarity: PMID 11274162]
- AVT5 has transmembrane transporter activity [sequence similarity: PMID 11274162]
Other statements:
- AVT5 (located in membrane) [sequence similarity: PMID 11274162]